Protein: PEP5
Species: Saccharomyces cerevisiae S288C
Database: Gene Ontology annotations (SGD)
Regulator gene: S000004844, tethering complex subunit PEP5

Targets (2):
- HHF1 (S000000213), histone H4: target of ubiquitin protein ligase activity, direct assay, PMID 22570702
- HHF2 (S000004975), histone H4: target of ubiquitin protein ligase activity, direct assay, PMID 22570702
